Ligand: prasinezumab
Type: antibody

Targets:
- synuclein alpha [SNCA] (antibody, binding; pKd 10.3; human; PMID 29913017)
- synuclein alpha [SNCA] (antibody, binding; pKd 7.7; human; PMID 29913017)